BioModels BIOMD0000000870: Simon2019 - NIK-dependent p100 processing into p52 and IkBd degradation, mass action, SBML 2v4

Organism: Homo sapiens
Publication: PMID 31048505, doi:10.1073/pnas.1816000116
Annotated as: NCIT:C39163

This model represents NIK-dependent p100 processing into p52 and NIK-dependent IkBd degradation with mass action kinetics. Compare this mass action representation to the Michaelis-Menten model. In this model the dose-response to increasing p100 mRNA is not monotonic due to substrate complex competition.
Publication: Substrate complex competition is a regulatory motif that allows NFκB RelA to license but not amplify NFκB RelB | Simon Mitchell, Alexander Hoffmann | Proceedings of the National Academy of Sciences of the United States of America , 4/ 2019 , DOI: 10.1073/pnas.1816000116 | Institute for Quantitative and Computational Biosciences, University of California, Los Angeles, CA 90095 | Signaling pathways often share molecular components, tying the activity of one pathway to the functioning of another. In the NFκB signaling system, distinct kinases mediate inflammatory and developmental signaling via RelA and RelB, respectively. Although the substrates of the developmental, so-called noncanonical, pathway are induced by inflammatory/canonical signaling, crosstalk is limited. Through dynamical systems modeling, we identified the underlying regulatory mechanism. We found that as the substrate of the noncanonical kinase NIK, the nfkb2 gene product p100, transitions from a monomer to a multimeric complex, it may compete with and inhibit p100 processing to the active p52. Although multimeric complexes of p100 (IκBδ) are known to inhibit preexisting RelA:p50 through sequestration, here we report that p100 complexes can inhibit the enzymatic formation of RelB:p52. We show that the dose–response systems properties of this complex substrate competition motif are poorly accounted for by standard Michaelis–Menten kinetics, but require more detailed mass action formulations. In sum, although tonic inflammatory signaling is required for adequate expression of the noncanonical pathway precursors, the substrate complex competition motif identified here can prevent amplification of the active RelB:p52 dimer in elevated inflammatory conditions to ensure reliable RelB-dependent developmental signaling independent of inflammatory context.

Compartments: compartment (size 1)

Species
- p100t: initial 2.5; fixed; Ensembl ENSG00000077150
- p100: initial 0; UniProt Q00653 NFKB2
- p52: initial 0; UniProt Q00653 NFKB2
- NIK: initial 10; UniProt Q99558 MAP3K14
- IkBd: initial 0; UniProt Q00653 NFKB2
- IkBd:NIK: symbol IkBd_NIK; initial 0; UniProt Q99558 MAP3K14; UniProt Q00653 NFKB2
- p100:NIK: symbol p100_NIK; initial 0; UniProt Q99558 MAP3K14; UniProt Q00653 NFKB2

Reactions
1. p100 mRNA Expressions: p100t => p100
   rate = compartment * k1 * p100t
   with k1 = 0.2
   NCIT:C18888
2. p100 processing: p100:NIK => p52 + NIK
   rate = compartment * k1 * p100_NIK
   with k1 = 0.05
   GO:0006397
3. p52 degradation: p52 => (nothing)
   rate = compartment * k1 * p52
   with k1 = 0.00038
   NCIT:C61559
4. p100 degradation: p100 => (nothing)
   rate = compartment * k1 * p100
   with k1 = 0.00038
   NCIT:C61559
5. p100 dimerization: 2 p100 <=> IkBd
   rate = compartment * (k1 * p100^2 - k2 * IkBd)
   with k1 = 1.6e-05, k2 = 0.00024
   NCIT:C97201
6. IkBd degradation: IkBd => (nothing)
   rate = compartment * k1 * IkBd
   with k1 = 0.00038
   NCIT:C61559
7. IkBd degradation by NIK: IkBd:NIK => NIK
   rate = compartment * k1 * IkBd_NIK
   with k1 = 0.05
   NCIT:C61559
8. p100 NIK binding: p100 + NIK <=> p100:NIK
   rate = compartment * (k1 * p100 * NIK - k2 * p100_NIK)
   with k1 = 0.005, k2 = 0.00024
   GO:0003729
9. IkBd NIK binding: IkBd + NIK <=> IkBd:NIK
   rate = compartment * (k1 * IkBd * NIK - k2 * IkBd_NIK)
   with k1 = 0.005, k2 = 0.00024
   GO:0003729

Rules and equations
- p52_uM = p52 / 1000
- IkBd_uM = IkBd / 1000